Possible Homo sapiens genes, matched automatically to the figure's text: DVL1, WNT2, FZD7, DVL2, WNT16, WNT5A, GSK3A, WNT3, DVL3, WNT1, WNT9B, WNT8B, GSK3B, WNT7A, FZD6, FZD10, FZD2, WNT10B, CTNNB1, FZD1, WNT5B, WNT6, WNT4, WNT8A, FZD8, FZD9, FZD4, WNT11, WNT2B, WNT9A, FZD5, FZD3, WNT10A, AXIN2, WNT7B, AXIN1, WNT3A

Caption: The model of Axin autoinhibition. Based on the findings of Kim et al. and us, we proposed a possible model for Axin “autoinhibiton”: without Wnt stimulation, the N-terminus of Axin interacts with its C-terminus, forming “type I” closed conformation, which blocks its binding with LRP5/6 but spares the binding site for β-catenin; upon Wnt stimulation, this type I auto-inhibited state of Axin is released for binding to LRP5/6 and the latter was subsequently phosphorylated, which inhibits the activity of GSK3 and thus moves Axin towards to the dephosphorylated state conferred by PP1. Dephosphorylated Axin forms a “type II” closed conformation through an intramolecular interaction between the C-terminus and the β-catenin binding region, making it unable to bind both of LRP5/6 and β-catenin
Paper: New insights into the regulation of Axin function in canonical Wnt signaling pathway. Xiaomin Song, et al. Protein Cell. 2014 Mar;5(3):186-193. PMC3967064, F2
Pathway figure: Model of Axin autoinhibition
